MNXR179077: TRANS-RXNBWI-115630.ce.maizeexp.CPD-10794_CPD-10794

Reaction: ADP-alpha-D-ribose 1''-phosphate (MNXM5039) [side 1] = ADP-alpha-D-ribose 1''-phosphate (MNXM5039) [side 2]
Mass and charge balanced. Transport between compartments.
Compounds:
- ADP-alpha-D-ribose 1''-phosphate (MNXM5039; chebi:58753), C15H20N5O17P3, charge -4, SMILES NC1=NC=NC2=C1N=CN2[C@@H]1O[C@H](COP(=O)([O-])OP(=O)([O-])OC[C@H]2O[C@H](OP(=O)([O-])[O-])[C@H](O)[C@@H]2O)[C@@H](O)[C@H]1O

The same reaction in each source database:
- ModelSEED rxn29895 (TRANS-RXNBWI-115630.ce.maizeexp.CPD-10794_CPD-10794): ADP ribose 1''-phosphate [outside] = ADP ribose 1''-phosphate [inside]
- ModelSEED rxn38767 (TRANS-RXNBWI-115630.cg.maizeexp.CPD-10794_CPD-10794): ADP ribose 1''-phosphate [inside] = ADP ribose 1''-phosphate [outside]
